Kinetic measurements of one enzymatic reaction
Plasmodium falciparum: subtilisin (EC 3.4.21.62), SUB1 (Q7KAN4). Source: Expression of recombinant Plasmodium falciparum subtilisin-like protease-1 in insect cells. Characterization, comparison with the parasite protease, and homology modeling (PMID 12052828).
  forward direction; rate law Michaelis-Menten; recombinant; pH 8.2, 37 °C; Vmax 1.625e-07 ± 8.056e-09 M s^-1, kcat 2.2 s^-1, Km(Ac-LVSADNIDIS) 0.000772 ± 9.2e-05 M

Reaction: H2O + Ac-LVSADNIDIS <-> NH2-NIDIS-OH + Ac-LVSAD (SABIO-RK)